Adenosine Diphosphate Ribose
organism not stated, Comparative Toxicogenomics Database, MeSH D000246

Interactions in context:
- PARG protein results in increased degradation of Adenosine Diphosphate Ribose (PMID 17640816)
